Organism: Lactobacillus reuteri JCM 1112
Source: RegPrecise 3
Regulator type: RNA regulatory element
Size: 10 genes in 4 operons
Method: comparative genomics reconstruction; positions are relative to the first gene's start codon

Regulated operons:
Operon codB-codA
  Element: GTTCTTTTAATGTAG... at -140 (score 47.8)
  codB (LAR_0247): Cytosine/purine/uracil/thiamine/allantoin permease family protein
  codA (LAR_0248): Cytosine deaminase (EC 3.5.4.1)
Operon pyrB-pyrC-pyrD-pyrF-pyrE
  Element: ATACCTTTAACTTAG... at -292 (score 59.6); CGACCATTTAATTGT... at -148 (score 40)
  pyrB (LAR_0117): Aspartate carbamoyltransferase (EC 2.1.3.2)
  pyrC (LAR_0118): Dihydroorotase (EC 3.5.2.3)
  pyrD (LAR_0119): Dihydroorotate dehydrogenase, catalytic subunit (EC 1.3.3.1)
  pyrF (LAR_0120): Orotidine 5'-phosphate decarboxylase (EC 4.1.1.23)
  pyrE (LAR_0121): Orotate phosphoribosyltransferase (EC 2.4.2.10)
Operon carA-carB
  Element: ATTATCCTTTAATTT... at -198 (score 49.9)
  carA (LAR_0081): Carbamoyl-phosphate synthase small chain (EC 6.3.5.5)
  carB (LAR_0080): Carbamoyl-phosphate synthase large chain (EC 6.3.5.5)
Operon pyrP
  Element: AGACCTTTAATCGGA... at -94 (score 57.8)
  pyrP (LAR_0450): Xanthine/uracil permease

Regulon: PyrR regulon
Biological process: Pyrimidine metabolism
Effector: PyrR
Regulator family: RF00515
Regulog: PyrR - Lactobacillaceae
